Organism: Homo sapiens

Regulation collected from pathway and interaction resources:
AR (Androgen receptor) regulates transcription of [this gene product] [HTRIdb; PMID 20610535]

Intercellular roles and location: intracellular, receptor, transmembrane

Target: SLC25A24
Identifier: Q6NUK1
Protein name: Mitochondrial adenyl nucleotide antiporter SLC25A24